6-phospho-D-gluconate:NADP+ 2-oxidoreductase (decarboxylating)
KEGG reaction R01528

Equation:
6-Phospho-D-gluconate + NADP+ <=> D-Ribulose 5-phosphate + CO2 + NADPH + H+

Compounds:
  NADPH (C00005, C21H30N7O17P3)
  NADP+ (C00006, C21H29N7O17P3)
  CO2 (C00011, CO2)
  H+ (C00080, H)
  D-Ribulose 5-phosphate (C00199, C5H11O8P)
  6-Phospho-D-gluconate (C00345, C6H13O10P)

Substrate-product pairs:
  NADPH / NADP+ (RC00001)
  D-Ribulose 5-phosphate / 6-Phospho-D-gluconate (RC00539)

Pathways:
  Pentose phosphate pathway (map00030)
  Glutathione metabolism (map00480)
  Metabolic pathways (map01100)
  Biosynthesis of secondary metabolites (map01110)
  Microbial metabolism in diverse environments (map01120)
  Carbon metabolism (map01200)

Modules:
  Pentose phosphate pathway (Pentose phosphate cycle) (M00004)
  Pentose phosphate pathway, oxidative phase, glucose-6P => ribulose-5P (M00006)

Enzymes:
  phosphogluconate dehydrogenase [NAD(P)+-dependent, decarboxylating] (EC 1.1.1.351)
  phosphogluconate dehydrogenase (NADP+-dependent, decarboxylating) (EC 1.1.1.44)

Orthologs:
  6-phosphogluconate dehydrogenase (PGD, gnd, K00033): human PGD; budding yeast GND2, GND1; Arabidopsis AT1G64190, AT3G02360, AT5G41670; E. coli gnd

Comment:
  NAD+ (see R10221)

Cross-references:
  RHEA: 10119
